Glycolysis and its branching pathways
Metabolic Signaling to Epigenetic Alterations in Cancer. Jung-Ae Kim, et al. Biomol Ther (Seoul). 2018 Jan;26(1):69-80. PMC5746039, Fig. 6

Glycolysis and its branching pathways. The enzymes involved in the pathways are in bold. Glycolysis and its branching metabolic pathways are in italics. PPP: pentose phosphate pathway, FAS: fatty acid synthesis, TCA: tricarboxylic acid cycle, HK1/2: hexose kinase 1/2, PFK1: phophofructokinase 1, PKM1/2: pyruvate kinase 1/2, LDHA/B: lactate dehydrogenase A/B, Glucose-6P: glucose-6-phophate, Fructose-6P: fructose-6-phosphate, Fructose-1,6P2: fructose-1,6-bisphosphate, DHAP: dihydroxyacetone phosphate, Glycerol-3P: glycerol-3-phosphate, Glyceraldehyde-3P: glyceraldehyde-3-phosphate, and PEP: phosphoenolpyruvate.

Text mining of the figure suggests these Homo sapiens genes: HK2, HK1, FAS, LDHA, LDHB
